EC 7.2.2.13: Na+/K+-exchanging ATPase (BRENDA) (part 10 of 12)
Reaction: ATP + H2O + Na+[side 1] + K+[side 2] = ADP + phosphate + Na+[side 2] + K+[side 1]

Post-translational modification:
- glycoprotein; Bos taurus, Rattus norvegicus [Thundathil 2012, Hickey 2012]
- glycoprotein (beta subunit); Mammalia [Martin 2005]
- glycoprotein (the beta subunit is a glycoprotein); Mammalia [Skou 1988]
- phosphoprotein; Macrobrachium amazonicum [Lucena 2017]
- phosphoprotein (52% of the accumulating phosphorylated Na+K+-ATPase is not via acyl-phosphate formation. Gamma subunit is phosphorylated by endogenous kinases and by commercial catalytic subunit of protein kinase A. Phosphorylation of the gamma subunit increases its capacity to stimulate ATP hydrolysis); Sus scrofa [Cortes 2006]
- phosphoprotein (Na+K+-ATPase activity is positively regulated via an N-terminal phosphorylation site that is necessary for correct heart morphogenesis to occur, and maintenance of Zonula occludens-1 junction belts requires ion pump activity); Danio rerio [Cibrian-Uhalte 2007]
- phosphoprotein (enzyme is phopsphorylated by G-protein-coupled receptor kinase in vitro on its large cytoplasmic loop); Rattus norvegicus [Kimura 2007]
- phosphoprotein (phosphorylation of the alpha-subunit triggers the Na+-K+-ATPase activity in endocytosis and exocytosis, A-769662 inhibits the Na+-K+-ATPase cell surface abundance in L6 cells by decreasing the phosphorylation of the alpha-subunit independently of the AMP kinase activity); Rattus norvegicus [Benziane 2009]
- phosphoprotein (reversible phosphorylation of theenzyme during reaction); Sus scrofa [Ochiai 2009]
- side-chain modification (required for activity, removal of lipids leads to inactivation and readdition of the lipids results in reactivation of the enzyme); Mammalia [Skou 1988]

Variants:
- knockdown of alpha3 isoform expression by alpha3 siRNA, and increasing alpha1 isoform expression by transient transfection of alpha1 cDNA in Panc-1 cells; Homo sapiens [Yang 2009]
- reduction of Na+, K+-ATPase alpha1 subunit expression by siRNA transfection; Homo sapiens [Feng 2011]
- A330C (K+ induced current, I_K in nA, lower than control - ouabain-sensitive current, I_ouab in nA, lower than control - membrane conductance induced by palytoxin, G_PTX in mikroS, lower than control); Rhinella marina [Horisberger 2004]
- A330C (difference between K+-induced and ouabain-sensitive I/V curve especially in the negative voltage range, negative slope of the I/V curve of the ouabain-sensitive current in the low and positive membrane potential range); Rhinella marina [Horisberger 2004]
- A338C (K+ induced current, I_K in nA, lower than control - ouabain-sensitive current, I_ouab in nA, lower than control - membrane conductance induced by palytoxin, G_PTX in mikroS, lower than control); Rhinella marina [Horisberger 2004]
- A338C (difference between K+-induced and ouabain-sensitive I/V curve especially in the negative voltage range); Rhinella marina [Horisberger 2004]
- C111S (control); Rhinella marina [Capendeguy 2005]
- C111S (little voltage dependence in the low membrane voltage range and a slight voltage dependence in the high negative membrane voltage range); Rhinella marina [Horisberger 2004]
- C111S (used as control); Rhinella marina [Horisberger 2004]
- C911S/C964A/Q111R/N122D (alpha-subunit: mutant without extracellularly exposed cysteine residues (911, 964) and with reduced ouabain sensitivity (111, 122)); Ovis aries [Duerr 2009]
- C911S/C964S/Q111R/N122D (alpha1-subunit mutant without extracellularly exposed cysteine residues (911, 964), and with reduced ouabain sensitivity (111, 122)); Ovis aries [Duerr 2009]
- D409E (phosphorylation site of alpha-subunit, inactive pump); Caenorhabditis elegans [Doi 2008]
- D714A (insensitive to palytoxin); Ovis aries [Su 2004]
- D714E (the IC50 of the palytoxin-induced K+ efflux is 4fold higher than in cells expressing the wild-type enzyme); Ovis aries [Su 2004]
- D714R (insensitive to palytoxin); Ovis aries [Su 2004]
- D813C (decrease in cation/anion selectivity, which is grossly impaired after treatment with 2-trimethylammonium-ethyl-methanethiosulphonate); Xenopus laevis [Reyes 2006]
- D817C (highly cation-selective pump-channel, no response to modification by 2-trimethylammonium-ethyl-methanethiosulphonate); Xenopus laevis [Reyes 2006]
- D928A (the mutant exhibits a modest reduction of the apparent Na+ affinity to 5fold relative to the wild type enzyme); Rattus norvegicus [Holm 2015]
- D928E (the mutant exhibits a modest reduction of the apparent Na+ affinity to 4fold relative to the wild type enzyme); Rattus norvegicus [Holm 2015]
- D928H (the mutant exhibits a modest reduction of the apparent Na+ affinity to 7fold relative to the wild type enzyme); Rattus norvegicus [Holm 2015]
- D928L (the mutant exhibits a modest reduction of the apparent Na+ affinity to 10fold relative to the wild type enzyme); Rattus norvegicus [Holm 2015]
- D928N (the mutant exhibits a dramatic reduction of the apparent Na+ affinity to 78fold and slight 1.5fold increase of apparent K+ affinity relative to the wild type enzyme); Rattus norvegicus [Holm 2015]
- E314D (the mutant exhibits an 3.2fold increase of the apparent Na+ affinity and 1.7fold increase of apparent K+ affinity relative to the wild type enzyme); Rattus norvegicus [Holm 2015]
- E314D/D928A (the mutant exhibits an 1.2fold increase of the apparent Na+ affinity and slight 1.7fold decrease of apparent K+ affinity relative to the wild type enzyme); Rattus norvegicus [Holm 2015]
- E314D/D928N (the mutant exhibits a modest 8.1fold decrease of the apparent Na+ affinity and slight 1.5fold increase of apparent K+ affinity relative to the wild type enzyme); Rattus norvegicus [Holm 2015]
- E321C (reaction with 2-trimethylammonium-ethyl-methanethiosulphonate does not decrease cation current); Xenopus laevis [Reyes 2006]
- E334C (K+ induced current, I_K in nA, lower than control - ouabain-sensitive current, I_ouab in nA, lower than control - membrane conductance induced by palytoxin, G_PTX in mikroS, lower than control); Rhinella marina [Horisberger 2004]
- E334C (negative slope of the I/V curve of the ouabain-sensitive current in the low and positive membrane potential range, K+-activated current with an amplitude half of the oubain-sensitive current in the high negative membrane potential range); Rhinella marina [Horisberger 2004]
- E336C (decrease in cation/anion selectivity, which is transformed from cation-selective to anoin-selective after treatment with 2-trimethylammonium-ethyl-methanethiosulphonate); Xenopus laevis [Reyes 2006]
- E779A (15fold increase in K+ concentration that half-maximally activates Na,K-pump current at 0 mV in extracellular Na+-free solutions); Ovis aries [Peluffo 2000]
- E788C (highly cation-selective pump-channel, no response to modification by 2-trimethylammonium-ethyl-methanethiosulphonate); Xenopus laevis [Reyes 2006]
- F323C (K+ induced current, I_K in nA, lower than control(negativ) - ouabain-sensitive current, I_ouab in nA, lower than control - membrane conductance induced by palytoxin, G_PTX in mikroS, higher than control); Rhinella marina [Horisberger 2004]
- F323C (small ouabain-sensitive current over the whole membrane potential range, significant K+-induced inward curve mostly at negative membrane potential range); Rhinella marina [Horisberger 2004]
- F785L (mutation associated with familial rapid-onset dystonia parkinsonism, leads to functionally altered, but active, Na+K+-pumps with reduced apparent affinity for cytoplasmic Na+. Defect in the interaction of the E1 form of enzyme with Na+, and the E1-E2 equilibrium is not displaced. K+ interaction at the external activating sites of E2P phosphoenzyme is normal. The affinity for ouabain is significantly reduced); Homo sapiens [Rodacker 2006]
- F785L/L786F (aromatic function of F785 is critical for Na+ and ouabain binding); Homo sapiens [Rodacker 2006]
- F785Y (aromatic function of F785 is critical for Na+ and ouabain binding); Homo sapiens [Rodacker 2006]
- G326C (K+ induced current, I_K in nA, lower than control - ouabain-sensitive current, I_ouab in nA, lower than control - membrane conductance induced by palytoxin, G_PTX in mikroS, lower than control); Rhinella marina [Horisberger 2004]
- G326C (inhibition by 2-aminoethyl-methanethiosulfonate); Rhinella marina [Horisberger 2004]
- G335C (K+ induced current, I_K in nA, lower than control - ouabain-sensitive current, I_ouab in nA, lower than control - membrane conductance induced by palytoxin, G_PTX in mikroS, higher than control); Rhinella marina [Horisberger 2004]
- G335C (identical and strongly voltage-dependent I/V relationship of the K+-induced and ouabain sensitive currents); Rhinella marina [Horisberger 2004]
- G803C (the effect of cysteine mutations on the K+ activated and ouabain-sensitive currents, the effect of acid pH and omeprazole, the effect of MTSET on Na+, K+-ATPase cysteine mutants and the effect of MTSET on the voltage-dependent kinetics of activation by extracellular K+ is measured.); Rhinella marina [Capendeguy 2005]
- G805C (reaction with 2-trimethylammonium-ethyl-methanethiosulphonate or with 2-aminocarbonyl-ethyl-methanethiosulphonate does not decrease cation current); Xenopus laevis [Reyes 2006]
- G848F (alpha1-subunit, located in transmembrane domain 7 (alpha/beta interface)); Ovis aries [Duerr 2009]
- G848W (alpha1-subunit, located in transmembrane domain 7 (alpha/beta interface)); Ovis aries [Duerr 2009]
- I322C (K+ induced current, I_K in nA, lower than control - ouabain-sensitive current, I_ouab in nA, lower than control - membrane conductance induced by palytoxin, G_PTX in mikroS, higher than control); Rhinella marina [Horisberger 2004]
- I322C (little voltage dependence in the low membrane voltage range and a slight voltage dependence in the high negative membrane voltage range); Rhinella marina [Horisberger 2004]
- I325C (K+ induced current, I_K in nA, lower than control - ouabain-sensitive current, I_ouab in nA, lower than control - membrane conductance induced by palytoxin, G_PTX in mikroS, higher than control); Rhinella marina [Horisberger 2004]
- I325C (little voltage dependence in the low membrane voltage range and a slight voltage dependence in the high negative membrane voltage range); Rhinella marina [Horisberger 2004]
- I327C (K+ induced current, I_K in nA, lower than control - ouabain-sensitive current, I_ouab in nA, lower than control - membrane conductance induced by palytoxin, G_PTX in mikroS, higher than control); Rhinella marina [Horisberger 2004]
- I327C (difference between K+-induced and ouabain-sensitive I/V curve especially in the negative voltage range); Rhinella marina [Horisberger 2004]
- I328C (K+ induced current, I_K in nA, higher than control - ouabain-sensitive current, I_ouab in nA, higher than control - membrane conductance induced by palytoxin, G_PTX in mikroS, higher than control); Rhinella marina [Horisberger 2004]
- I328C (negative slope of the I/V curve of the ouabain-sensitive current in the low and positive membrane potential range); Rhinella marina [Horisberger 2004]
- K691A (insensitive to palytoxin); Ovis aries [Su 2004]
- K691D (insensitive to palytoxin); Ovis aries [Su 2004]
- K691R (the EC50 of the palytoxin-induced K+ efflux is 7fold higher than in cells expressing the wild-type enzyme); Ovis aries [Su 2004]
- L324C (K+ induced current, I_K in nA, lower than control - ouabain-sensitive current, I_ouab in nA, lower than control - membrane conductance induced by palytoxin, G_PTX in mikroS, similar to control); Rhinella marina [Horisberger 2004]
- L324C (little voltage dependence in the low membrane voltage range and a slight voltage dependence in the high negative membrane voltage range); Rhinella marina [Horisberger 2004]
- L336C (K+ induced current, I_K in nA, higher than control - ouabain-sensitive current, I_ouab in nA, higher than control - membrane conductance induced by palytoxin, G_PTX in mikroS, higher than control); Rhinella marina [Horisberger 2004]
- L336C (little voltage dependence in the low membrane voltage range and a slight voltage dependence in the high negative membrane voltage range); Rhinella marina [Horisberger 2004]
- L337C (K+ induced current, I_K in nA, lower (negative) than control - ouabain-sensitive current, I_ouab in nA, lower (negative) than control - membrane conductance induced by palytoxin, G_PTX in mikroS, lower than control); Rhinella marina [Horisberger 2004]
- L344C (K+ induced current, I_K in nA, higher than control - ouabain-sensitive current, I_ouab in nA, higher than control - membrane conductance induced by palytoxin, G_PTX in mikroS, higher than control); Rhinella marina [Horisberger 2004]
- L344C (little voltage dependence in the low membrane voltage range and a slight voltage dependence in the high negative membrane voltage range); Rhinella marina [Horisberger 2004]
- L802C (the effect of cysteine mutations on the K+ activated and ouabain-sensitive currents, the effect of acid pH and omeprazole, the effect of MTSET on Na+, K+-ATPase cysteine mutants and the effect of MTSET on the voltage-dependent kinetics of activation by extracellular K+ is measured.); Rhinella marina [Capendeguy 2005]
- N122D (membrane potential and K+ dependence similar to wild-type Na,K-ATPase); Ovis aries [Peluffo 2000]
- N331C (K+ induced current, I_K in nA, lower than control - ouabain-sensitive current, I_ouab in nA, lower than control - membrane conductance induced by palytoxin, G_PTX in mikroS, similar to control); Rhinella marina [Horisberger 2004]
- N331C (difference between K+-induced and ouabain-sensitive I/V curve especially in the negative voltage range); Rhinella marina [Horisberger 2004]
- N785C (highly cation-selective pump-channel, no response to modification by 2-trimethylammonium-ethyl-methanethiosulphonate); Xenopus laevis [Reyes 2006]
- P333C (K+ induced current, I_K in nA, lower than control - ouabain-sensitive current, I_ouab in nA, lower than control - membrane conductance induced by palytoxin, G_PTX in mikroS, higher than control); Rhinella marina [Horisberger 2004]
- P333C (inhibition by 2-aminoethyl-methanethiosulfonate); Rhinella marina [Horisberger 2004]
- P801C (the effect of cysteine mutations on the K+ activated and ouabain-sensitive currents, the effect of acid pH and omeprazole, the effect of MTSET on Na+, K+-ATPase cysteine mutants and the effect of MTSET on the voltage-dependent kinetics of activation by extracellular K+ is measured.); Rhinella marina [Capendeguy 2005]
- Q111R (membrane potential and K+ dependence similar to wild-type Na,K-ATPase); Ovis aries [Peluffo 2000]
- Q849G (alpha1-subunit, located in transmembrane domain 7 (alpha/beta interface)); Ovis aries [Duerr 2009]
- Q849H (alpha1-subunit, located in transmembrane domain 7 (alpha/beta interface)); Ovis aries [Duerr 2009]
- Q849W (alpha1-subunit, located in transmembrane domain 7 (alpha/beta interface)); Ovis aries [Duerr 2009]
- R669Q (ATP binding site of alpha-subunit, inactive pump); Caenorhabditis elegans [Doi 2008]
- S62C (beta-subunit: mutation for site-directed fluorescence labeling without impairing enzyme function); Ovis aries [Duerr 2009]
- S62C (beta1-subunit mutant with Cys for site-directed fluorescence labeling); Ovis aries [Duerr 2009]
- S62C/N158Q/N193Q/N265Q (beta-subunit: mutation for site-directed fluorescence labeling without impairing enzyme function (62) and mutations in all N-glycosylation sites of the beta1-ectodomain (158, 193, 265)); Ovis aries [Duerr 2009]
- S62C/Y39F/Y43F (beta1-subunit mutant with Cys for site-directed fluorescence labeling (62), and with a shift of the conformational equilibrium (39,43)); Ovis aries [Duerr 2009]
- S62C/Y39S/Y43S (beta1-subunit mutant with Cys for site-directed fluorescence labeling (62), and with a shift of the conformational equilibrium (39,43)); Ovis aries [Duerr 2009]
- S62C/Y39W/Y43W (beta1-subunit mutant with Cys for site-directed fluorescence labeling (62), and with changed apparent rate constant for reverse binding of extracellular Na+ (39, 43)); Ovis aries [Duerr 2009]
- S775A (155fold increase in K+ concentration that half-maximally activates Na,K-pump current at 0 mV in extracellular Na+-free solutions); Ovis aries [Peluffo 2000]
- T339C (K+ induced current, I_K in nA, lower than control - ouabain-sensitive current, I_ouab in nA, lower than control - membrane conductance induced by palytoxin, G_PTX in mikroS, lower control); Rhinella marina [Horisberger 2004]
- T341C (K+ induced current, I_K in nA, higher than control - ouabain-sensitive current, I_ouab in nA, similar to control - membrane conductance induced by palytoxin, G_PTX in mikroS, lower than control); Rhinella marina [Horisberger 2004]
- T618M (mutation associated with familial rapid-onset dystonia parkinsonism, leads to functionally altered, but active, Na+K+-pumps with reduced apparent affinity for cytoplasmic Na+. The Na+-affinity is reduced because of displacement of the conformational equilibrium in favor of the K+-occluded E2 form. K+ interaction at the external activating sites of E2P phosphoenzyme is normal); Homo sapiens [Rodacker 2006]
- T804C (the effect of cysteine mutations on the K+ activated and ouabain-sensitive currents, the effect of acid pH and omeprazole, the effect of MTSET on Na+, K+-ATPase cysteine mutants and the effect of MTSET on the voltage-dependent kinetics of activation by extracellular K+ is measured.); Rhinella marina [Capendeguy 2005]
- T806C (cation current is diminished after reaction with 2-trimethylammonium-ethyl-methanethiosulphonat and 7fold decreased after reaction with 2-aminocarbonyl-ethyl-methanethiosulphonate); Xenopus laevis [Reyes 2006]
- V321C (K+ induced current, I_K in nA, lower than control - ouabain-sensitive current, I_ouab in nA, lower than control - membrane conductance induced by palytoxin, G_PTX in mikroS, similar to control); Rhinella marina [Horisberger 2004]
- V321C (little voltage dependence in the low membrane voltage range and a slight voltage dependence in the high negative membrane voltage range); Rhinella marina [Horisberger 2004]
- V329C (K+ induced current, I_K in nA, lower than control - ouabain-sensitive current, I_ouab in nA, lower than control - membrane conductance induced by palytoxin, G_PTX in mikroS, similar to control); Rhinella marina [Horisberger 2004]
- V329C (little voltage dependence in the low membrane voltage range and a slight voltage dependence in the high negative membrane voltage range); Rhinella marina [Horisberger 2004]
- V332C (K+ induced current, I_K in nA, similar to control - ouabain-sensitive current, I_ouab in nA, similar to control - membrane conductance induced by palytoxin, G_PTX in mikroS, similar to control); Rhinella marina [Horisberger 2004]
- V332C (little voltage dependence in the low membrane voltage range and a slight voltage dependence in the high negative membrane voltage range); Rhinella marina [Horisberger 2004]
- V340C (K+ induced current, I_K in nA, higher than control - ouabain-sensitive current, I_ouab in nA, higher than control - membrane conductance induced by palytoxin, G_PTX in mikroS, higher than control); Rhinella marina [Horisberger 2004]
- V340C (little voltage dependence in the low membrane voltage range and a slight voltage dependence in the high negative membrane voltage range); Rhinella marina [Horisberger 2004]
- V342C (K+ induced current, I_K in nA, higher than control - ouabain-sensitive current, I_ouab in nA, higher than control - membrane conductance induced by palytoxin, G_PTX in mikroS, higher than control); Rhinella marina [Horisberger 2004]
- V805C (the effect of cysteine mutations on the K+ activated and ouabain-sensitive currents, the effect of acid pH and omeprazole, the effect of MTSET on Na+, K+-ATPase cysteine mutants and the effect of MTSET on the voltage-dependent kinetics of activation by extracellular K+ is measured.); Rhinella marina [Capendeguy 2005]
- Y847W (alpha1-subunit, located in transmembrane domain 7 (alpha/beta interface)); Ovis aries [Duerr 2009]

Subunits:
- alpha-subunit: 115000, SDS-PAGE /Western blot; Macrobrachium amazonicum [Belli 2009]
- alpha1-subunit: 112000, beta1-subunit: 48000, SDS-PAGE /Western blot analysis; Rattus norvegicus [Kasturi 2008]
- differential distribution of enzyme alpha subunit isoforms in subicular interneurones and pyramidal cells. While ATP1A3-isoforms regulate sodium and potassium homeostasis in subicular interneurones, ATPA1-isoforms assume this function in pyramidal cells; Mus musculus [Richards 2007]
- enzyme directly associates with arrestin 2 and 3, G-protein-coupled receptor kinase 2 and 3, protein 14-3-3 epsilon, and spinophilin. Presence of spinophilin blocks the association with arrestin 2 and 3, G-protein-coupled receptor kinase 2 and 3, and protein 14-3-3 epsilon. In COS cells overexpressing arrestin, the Na+K+ATPase is redistributed to intracellular compartments; Rattus norvegicus [Kimura 2007]
- heterodimers containing the beta1 isoform have a higher N+-affinity than heterodimers containing the beta2 isoform. Dimers with alpha1 isoform are responsible for approximately 36% of the total Na+/K+ATPase activity. Heterodimers containing the alpha1 isoform have a higher Na+-affinity than heterodimers containing the alpha2 isoform; Rattus norvegicus [Kristensen 2010]
- in presence of acetate anion, and, in decreasing order, NH4+ propionate, Rb+ propionate, K+ propionate, and Tl+ propionate, enzyme forms a tetraprotomer (alphabeta)4, consuming (alphabeta)2 diprotomer and (alphabeta) protomer. By exposure to 25°C, the tetraprotomer shows 34% dissociation to diprotomer; Sus scrofa, Canis lupus [Mimura 2008]
- presence of transmembrane protein phospholemman in a complex with Na+K+-ATPase alpha/beta subunits markedly stabilizes; Sus scrofa [Lifshitz 2006]
- subunit isoforms alpha1 and alpha2 form heterodimers with subunit isoform beta1 and alpha3 with beta2 in the ventricluar myocyte; Cavia porcellus, Rattus norvegicus [Harada 2006]
- the enzyme gamma subunit is located adjacent to the M2-M6-M9 pocket of the alpha subunit at the transmembrane-extracellular interface. During the E1 to E2 transition, there is no relative change in distance between the alpha and gamma subunits but there is a relative change in distance between the beta and gamma subunits; Ovis aries [Dempski 2008]
- x * 100000, alpha-subunit, + x * 38000, beta-subunit, the ratio of alpha: beta is 1:1; Mammalia [Skou 1988]
- x * 108000, alpha subunit, SDS-PAGE; Macrobrachium rosenbergii [Franca 2013]
- x * 110000, SDS-PAGE; Rattus norvegicus, Sus scrofa, Cardisoma guanhumi [Sampaio 2018, Farias 2017]
- x * 110000, alpha subunit, SDS-PAGE; Xiphopenaeus kroyeri, Macrobrachium amazonicum [Leone 2015, Fabri 2019]
- x * 110000, subunit alpha, calculated from amino acid sequence; Electrophorus electricus [Ching 2015]
- x * 111817, calculated from nucleotide sequence; Schistosoma mansoni [Skelly 2001]
- x * 112600, calculated from amino acid sequence; Oreochromis urolepis hornorum x Oreochromis mossambicus, Oreochromis mossambicus x Oreochromis urolepis hornorum, Oreochromis mossambicus, Oreochromis urolepis hornorum [Zhu 2018]
- x * 113000, alpha subunit, calculated from amino acid sequence; Monopterus albus [Chen 2013]
- x * 115000, alpha3 isoform, SDS-PAGE; Bos taurus [Hickey 2012]
- x * 84000, alpha1 isoform, SDS-PAGE; Bos taurus [Hickey 2012]
- dimer (alpha subunit, main subunit - beta subunit, glycoprotein); Rhinella marina [Horisberger 2004]
- dimer (alphabeta, minimal functional unit, aggrgation of protomeric units is a common observation); Mammalia [Martin 2005]
- dimer (heterodimer, alpha and beta subunit); Rhinella marina [Capendeguy 2005]
- dimer (heterodimer, catalytic alpha subunit, beta subunit); Rattus norvegicus [Kreydiyyeh 2006]
- heterodimer; Ovis aries [Galva 2012]
- heterodimer (1 * 110000 + 1 * 45000, alpha2 + beta1); Bos taurus [Ghosh 2009]
- heterodimer (1 * 112000 + 1 * 35000-60000); Bos taurus [Thundathil 2012]
- heterodimer (alpha/beta, alpha1: 110000 Da, alpha2: 105000 Da, alpha3: 110000 Da, beta1: 55000 Da, beta2: 55000 Da, beta3: not detected, SDS-PAGE/Western blot, associated gamma-subunit may have a regulatory role); Ovis aries [Mehter 2009]
- heterodimer (alpha/beta: subunit alpha1, alpha2, alpha3, beta1, beta2 expressed in skeletal muscle); Rattus norvegicus [Benziane 2008]
- heterodimer (alphabeta); Mammalia [Vinciguerra 2005]
- heterodimer (progesterone binding to the ouabain binding site of the alpha-subunit of Na/K-ATPase); Lithobates catesbeianus [Morrill 2005]
- heterooligomer (x * 110000, + x * 31000 + x * 7000 SDS-PAGE); Macrobrachium amazonicum [Lucena 2017]
- trimer (alphabetagamma); Mammalia [Martin 2005]

References:
[Peluffo 2000] Peluffo, R.D.; Arguello, J.M.; Berlin, J.R. The role of Na,K-ATPase alpha subunit serine 775 and glutamate 779 in determining the extracellular K+ and membrane potential-dependent properties of the Na,K-pump (2000), J. Gen. Physiol., 116, 47-59.
[Skou 1988] Skou, J.C. Overview: the Na,K-pump (1988), Methods Enzymol., 156, 1-25.
[Su 2004] Su, P.; Scheiner-Bobis, G. Lys691 and Asp714 of the Na+/K+-ATPase a subunit are essential for phosphorylation, dephosphorylation, and enzyme turnover (2004), Biochemistry, 43, 4731-4740.
[Horisberger 2004] Horisberger, J.D.; Kharoubi-Hess, S.; Guennoun, S.; Michielin, O. The Fourth Transmembrane Segment of the Na,K-ATPase a Subunit: A systematic mutagenesis study (2004), J. Biol. Chem., 279, 29542-29550.
[Skelly 2001] Skelly, P.J.; Dougan, P.M.; Maule, A.; Day, T.A.; Shoemaker, C.B. Cloning and characterization of a muscle isoform of a Na,K-ATPase alpha subunit (SNaK1) from Schistosoma mansoni (2001), Parasitology, 123, 277-284.
[Kreydiyyeh 2006] Kreydiyyeh, S.I.; Markossian, S. Tumor necrosis factor alpha down-regulates the Na+-K+ ATPase and the Na+-K+2Cl- cotransporter in the kidney cortex and medulla (2006), Cytokine, 33, 138-144.
[Capendeguy 2005] Capendeguy, O.; Horisberger, J.D. The role of the third extracellular loop of the Na+,K+-ATPase alpha subunit in a luminal gating mechanism (2005), J. Physiol., 565, 207-218.
[Martin 2005] Martin, D.W. Structure-function relationships in the Na+,K+-pump (2005), Semin. Nephrol., 25, 282-291.
[Vinciguerra 2005] Vinciguerra, M.; Mordasini, D.; Vandewalle, A.; Feraille, E. Hormonal and nonhormonal mechanisms of regulation of the NA,K-pump in collecting duct principal cells (2005), Semin. Nephrol., 25, 312-321.
[Morrill 2005] Morrill, G.A.; Erlichman, J.; Gutierrez-Juarez, R.; Kostellow, A.B. The steroid-binding subunit of the Na/K-ATPase as a progesterone receptor on the amphibian oocyte plasma membrane (2005), Steroids, 70, 933-945.
[Dempski 2008] Dempski, R.E.; Lustig, J.; Friedrich, T.; Bamberg, E. Structural arrangement and conformational dynamics of the gamma subunit of the Na+/K+-ATPase (2008), Biochemistry, 47, 257-266.
[Mimura 2008] Mimura, K.; Tahara, Y.; Shinji, N.; Tokuda, E.; Takenaka, H.; Hayashi, Y. Isolation of stable (alphabeta)4-tetraprotomer from Na+/K+-ATPase solubilized in the presence of short-chain fatty acids (2008), Biochemistry, 47, 6039-6051.
[Cortes 2006] Cortes, V.F.; Veiga-Lopes, F.E.; Barrabin, H.; Alves-Ferreira, M.; Fontes, C.F. The gamma subunit of Na+, K+-ATPase: role on ATPase activity and regulatory phosphorylation by PKA (2006), Int. J. Biochem. Cell Biol., 38, 1901-1913.
[Lifshitz 2006] Lifshitz, Y.; Lindzen, M.; Garty, H.; Karlish, S.J. Functional interactions of phospholemman (PLM) (FXYD1) with Na+,K+-ATPase. Purification of alpha1/beta1/PLM complexes expressed in Pichia pastoris (2006), J. Biol. Chem., 281, 15790-15799.
[Rodacker 2006] Rodacker, V.; Toustrup-Jensen, M.; Vilsen, B. Mutations Phe785Leu and Thr618Met in Na+,K+-ATPase, associated with familial rapid-onset dystonia parkinsonism, interfere with Na+ interaction by distinct mechanisms (2006), J. Biol. Chem., 281, 18539-18548.
[Cibrian-Uhalte 2007] Cibrian-Uhalte, E.; Langenbacher, A.; Shu, X.; Chen, J.N.; Abdelilah-Seyfried, S. Involvement of zebrafish Na+,K+ ATPase in myocardial cell junction maintenance (2007), J. Cell Biol., 176, 223-230.
[Richards 2007] Richards, K.S.; Bommert, K.; Szabo, G.; Miles, R. Differential expression of Na+/K+-ATPase alpha-subunits in mouse hippocampal interneurones and pyramidal cells (2007), J. Physiol., 585, 491-505.
[Harada 2006] Harada, K.; Lin, H.; Endo, Y.; Fujishiro, N.; Sakamoto, Y.; Inoue, M. Subunit composition and role of Na+,K+-ATPases in ventricular myocytes (2006), J. Physiol. Sci., 56, 113-121.
[Kimura 2007] Kimura, T.; Allen, P.B.; Nairn, A.C.; Caplan, M.J. Arrestins and spinophilin competitively regulate Na+,K+-ATPase trafficking through association with a large cytoplasmic loop of the Na+,K+-ATPase (2007), Mol. Biol. Cell, 18, 4508-4518.
[Reyes 2006] Reyes, N.; Gadsby, D.C. Ion permeation through the Na+,K+-ATPase (2006), Nature, 443, 470-474.
[Benziane 2008] Benziane, B.; Chibalin, A.V. Frontiers: skeletal muscle sodium pump regulation: a translocation paradigm (2008), Am. J. Physiol. Endocrinol. Metab., 295, E553-E558.
[Kasturi 2008] Kasturi, S.; Ismail-Beigi, F. Effect of thyroid hormone on the distribution and activity of Na, K-ATPase in ventricular myocardium (2008), Arch. Biochem. Biophys., 475, 121-127.
[Belli 2009] Belli, N.M.; Faleiros, R.O.; Firmino, K.C.; Masui, D.C.; Leone, F.A.; McNamara, J.C.; Furriel, R.P. Na,K-ATPase activity and epithelial interfaces in gills of the freshwater shrimp Macrobrachium amazonicum (Decapoda, Palaemonidae) (2009), Comp. Biochem. Physiol. A, 152, 431-439.
[Duerr 2009] Duerr, K.L.; Tavraz, N.N.; Dempski, R.E.; Bamberg, E.; Friedrich, T. Functional significance of E2 state stabilization by specific alpha/beta-subunit interactions of Na,K- and H,K-ATPase (2009), J. Biol. Chem., 284, 3842-3854.
[Ghosh 2009] Ghosh, B.; Chakraborti, T.; Kar, P.; Dey, K.; Chakraborti, S. Solubilization, purification, and reconstitution of alpha 2 beta 1 isozyme of Na+/K+ -ATPase from caveolae of pulmonary smooth muscle plasma membrane: comparative studies with DHPC, C12E8, and Triton X-100 (2009), Mol. Cell. Biochem., 323, 169-184.
[Doi 2008] Doi, M.; Iwasaki, K. Na+/K+ ATPase regulates the expression and localization of acetylcholine receptors in a pump activity-independent manner (2008), Mol. Cell. Neurosci., 38, 548-558.
[Mehter 2009] Mehter, N.S.; Sadowska, G.B.; Malaeb, S.N.; Stonestreet, B.S. Na+, K+-ATPase activity and subunit isoform protein abundance: effects of antenatal glucocorticoids in the frontal cerebral cortex and renal cortex of ovine fetuses (2009), Reprod. Sci., 16, 294-307.
[Benziane 2009] Benziane, B.; Bjoernholm, M.; Lantier, L.; Viollet, B.; Zierath, J.R.; Chibalin, A.V. AMP-activated protein kinase activator A-769662 is an inhibitor of the Na+-K+-ATPase (2009), Am. J. Physiol. Cell Physiol., 297, C1554-C1566.
[Ochiai 2009] Ochiai, H.; Takeda, K.; Soeda, S.; Tahara, Y.; Takenaka, H.; Abe, K.; Hayashi, Y.; Noguchi, S.; Inoue, M.; Schwarz, S.; Schwarz, W.; Kawamura, M. Epigallocatechin-3-gallate is an inhibitor of Na+, K+-ATPase by favoring the E1 conformation (2009), Biochem. Pharmacol., 78, 1069-1074.
[Feng 2011] Feng, S.; Chen, W.; Cao, D.; Bian, J.; Gong, F.Y.; Cheng, W.; Cheng, S.; Xu, Q.; Hua, Z.C.; Yin, W. Involvement of Na+, K+-ATPase and its inhibitors in HuR-mediated cytokine mRNA stabilization in lung epithelial cells (2011), Cell. Mol. Life Sci., 68, 109-124.
[Yang 2009] Yang, P.; Menter, D.G.; Cartwright, C.; Chan, D.; Dixon, S.; Suraokar, M.; Mendoza, G.; Llansa, N.; Newman, R.A. Oleandrin-mediated inhibition of human tumor cell proliferation: importance of Na,K-ATPase alpha subunits as drug targets (2009), Mol. Cancer Ther., 8, 2319-2328.
[Kristensen 2010] Kristensen, M.; Juel, C. Na+,K+-ATPase Na+ affinity in rat skeletal muscle fiber types (2010), J. Membr. Biol., 234, 35-45.
[Holm 2015] Holm, R.; Einholm, A.P.; Andersen, J.P.; Vilsen, B. Rescue of Na+ affinity in aspartate 928 mutants of Na+,K+-ATPase by secondary mutation of glutamate 314 (2015), J. Biol. Chem., 290, 9801-9811.
[Galva 2012] Galva, C.; Artigas, P.; Gatto, C. Nuclear Na+/K+-ATPase plays an active role in nucleoplasmic Ca2+ homeostasis (2012), J. Cell Sci., 125, 6137-6147.
[Franca 2013] Franca, J.L.; Pinto, M.R.; Lucena, M.N.; Garcon, D.P.; Valenti, W.C.; McNamara, J.C.; Leone, F.A. Subcellular localization and kinetic characterization of a gill (Na+, K+)-ATPase from the giant freshwater prawn Macrobrachium rosenbergii (2013), J. Membr. Biol., 246, 529-543.
[Leone 2015] Leone, F.A.; Lucena, M.N.; Rezende, L.A.; Garcon, D.P.; Pinto, M.R.; Mantelatto, F.L.; McNamara, J.C. A kinetic characterization of (Na+, K+)-ATPase activity in the gills of the pelagic seabob shrimp Xiphopenaeus kroyeri (Decapoda, Penaeidae) (2015), J. Membr. Biol., 248, 257-272.
[Ching 2015] Ching, B.; Woo, J.M.; Hiong, K.C.; Boo, M.V.; Choo, C.Y.; Wong, W.P.; Chew, S.F.; Ip, Y.K. Na+/K+-ATPase alpha-subunit (Nkaalpha) isoforms and their mRNA expression levels, overall Nkaalpha protein abundance, and kinetic properties of Nka in the skeletal muscle and three electric organs of the electric eel, Electrophorus electricus (2015), PLoS ONE, 10, e0118352.
[Chen 2013] Chen, X.L.; Wee, N.L.; Hiong, K.C.; Ong, J.L.; Chng, Y.R.; Ching, B.; Wong, W.P.; Chew, S.F.; Ip, Y.K. Properties and expression of Na+/K+-ATPase alpha-subunit isoforms in the brain of the swamp eel, Monopterus albus, which has unusually high brain ammonia tolerance (2013), PLoS ONE, 8, e84298.
[Thundathil 2012] Thundathil, J.C.; Rajamanickam, G.D.; Kastelic, J.P.; Newton, L.D. The effects of increased testicular temperature on testis-specific isoform of Na+/K+ -ATPase in sperm and its role in spermatogenesis and sperm function (2012), Reprod. Domest. Anim., 47 Suppl 4, 170-177.
[Hickey 2012] Hickey, K.D.; Buhr, M.M. Characterization of Na+K+-ATPase in bovine sperm (2012), Theriogenology, 77, 1369-1380.
[Sampaio 2018] Sampaio, L.S.; Iannotti, F.A.; Veneziani, L.; Borelli-Torres, R.T.; De Maio, F.; Piscitelli, F.; Reis, R.A.M.; Di Marzo, V.; Einicker-Lamas, M. Experimental ischemia/reperfusion model impairs endocannabinoid signaling and Na+/K+ ATPase expression and activity in kidney proximal tubule cells (2018), Biochem. Pharmacol., 154, 482-491 .
[Zhu 2018] Zhu, H.; Liu, Z.; Gao, F.; Lu, M.; Liu, Y.; Su, H.; Ma, D.; Ke, X.; Wang, M.; Cao, J.; Yi, M. Characterization and expression of Na+/K+-ATPase in gills and kidneys of the teleost fish Oreochromis mossambicus, Oreochromis urolepis hornorum and their hybrids in response to salinity challenge (2018), Comp. Biochem. Physiol. A, 224, 1-10 .
[Fabri 2019] Fabri, L.M.; Lucena, M.N.; Garcon, D.P.; Moraes, C.M.; McNamara, J.C.; Leone, F.A. Kinetic characterization of the gill (Na+, K+)-ATPase in a hololimnetic population of the diadromous Amazon River shrimp Macrobrachium amazonicum (Decapoda, Palaemonidae) (2019), Comp. Biochem. Physiol. B, 227, 64-74 .
[Farias 2017] Farias, D.L.; Lucena, M.N.; Garcon, D.P.; Mantelatto, F.L.; McNamara, J.C.; Leone, F.A. A kinetic characterization of the gill (Na+, K+)-ATPase from the semi-terrestrial mangrove crab Cardisoma guanhumi Latreille, 1825 (Decapoda, Brachyura) (2017), J. Membr. Biol., 250, 517-534 .
[Lucena 2017] Lucena, M.N.; Garcon, D.P.; Fontes, C.F.; McNamara, J.C.; Leone, F.A. Polyamines regulate phosphorylation-dephosphorylation kinetics in a crustacean gill (Na+, K+)-ATPase (2017), Mol. Cell. Biochem., 429, 187-198 .